MNXR176436: p-tRNAHis:GTP guanylyltransferase (ATP-hydrolysing)

Reaction: diphosphate + App-his-tRNAs = H(+) + ATP + p-his-tRNAS
Mass and charge balanced.
EC numbers: 2.7.7.79 (tRNA(His) guanylyltransferase)

The same reaction in each source database:
- ModelSEED rxn22955 (p-tRNAHis:GTP guanylyltransferase (ATP-hydrolysing); RXN-12503.c; Thg1 (ambiguous); Thg1p (ambiguous); histidine tRNA guanylyltransferase; tRNAHis guanylyltransferase): ATP + p-his-tRNAS = PPi + App-his-tRNAs
